INHBE: pathway-derived functional interactions
Reactome functional interaction network. Organism: Homo sapiens.

INHBE acts on [activation, same complex] INHA.
INHBE is functionally linked, without direction, to [activation, inhibition] CGA, FSHB.
INHBE is functionally linked, without direction, to [same reaction] INHBA, INHBB, INHBC.